Acetaminophen (part 4 of 20)
Mus musculus, Comparative Toxicogenomics Database, MeSH D000082

- [Clofibrate co-treated with Acetaminophen] affects the expression of APOM mRNA (PMID 17585979)
- PPARA affects the reaction [[Clofibrate co-treated with Acetaminophen] affects the expression of APOM mRNA] (PMID 17585979)
- [Clofibrate co-treated with Acetaminophen] affects the expression of AQP1 mRNA (PMID 17585979)
- PPARA affects the reaction [[Clofibrate co-treated with Acetaminophen] affects the expression of AQP1 mRNA] (PMID 17585979)
- [Clofibrate co-treated with Acetaminophen] affects the expression of AQP4 mRNA (PMID 17585979)
- PPARA affects the reaction [[Clofibrate co-treated with Acetaminophen] affects the expression of AQP4 mRNA] (PMID 17585979)
- PANX1 gene mutant form inhibits the reaction [Acetaminophen results in increased expression of ARFGAP3 mRNA] (PMID 29246445)
- [IL33 protein affects the susceptibility to Acetaminophen] which affects the expression of ARG1 mRNA (PMID 33887374)
- [Clofibrate co-treated with Acetaminophen] affects the expression of ARHGAP35 mRNA (PMID 17585979)
- PPARA affects the reaction [[Clofibrate co-treated with Acetaminophen] affects the expression of ARHGAP35 mRNA] (PMID 17585979)
- [Clofibrate co-treated with Acetaminophen] affects the expression of ARHGAP5 mRNA (PMID 17585979)
- PPARA affects the reaction [[Clofibrate co-treated with Acetaminophen] affects the expression of ARHGAP5 mRNA] (PMID 17585979)
- PANX1 gene mutant form inhibits the reaction [Acetaminophen results in increased expression of ARHGDIA mRNA] (PMID 29246445)
- [Clofibrate co-treated with Acetaminophen] affects the expression of ARHGEF3 mRNA (PMID 17585979)
- PPARA affects the reaction [[Clofibrate co-treated with Acetaminophen] affects the expression of ARHGEF3 mRNA] (PMID 17585979)
- MAP3K5 protein affects the reaction [Acetaminophen results in increased expression of ARIH1 mRNA] (PMID 18700144)
- [CTH gene mutant form results in increased susceptibility to Acetaminophen] which affects the expression of ARIH2 protein (PMID 25499718)
- [Clofibrate co-treated with Acetaminophen] affects the expression of ARL4A mRNA (PMID 17585979)
- MAP3K5 protein affects the reaction [Acetaminophen results in increased expression of ARL4A mRNA] (PMID 18700144)
- PPARA affects the reaction [[Clofibrate co-treated with Acetaminophen] affects the expression of ARL4A mRNA] (PMID 17585979)
- MAP3K5 protein affects the reaction [Acetaminophen results in increased expression of ARL5B mRNA] (PMID 18700144)
- [Clofibrate co-treated with Acetaminophen] affects the expression of ARL8B mRNA (PMID 17585979)
- PPARA affects the reaction [[Clofibrate co-treated with Acetaminophen] affects the expression of ARL8B mRNA] (PMID 17585979)
- MAP3K5 protein affects the reaction [Acetaminophen results in increased expression of ARRDC5 mRNA] (PMID 18700144)
- [Clofibrate co-treated with Acetaminophen] affects the expression of ART3 mRNA (PMID 17585979)
- PPARA affects the reaction [[Clofibrate co-treated with Acetaminophen] affects the expression of ART3 mRNA] (PMID 17585979)
- [Clofibrate co-treated with Acetaminophen] affects the expression of ASF1A mRNA (PMID 17585979)
- PPARA affects the reaction [[Clofibrate co-treated with Acetaminophen] affects the expression of ASF1A mRNA] (PMID 17585979)
- [Clofibrate co-treated with Acetaminophen] affects the expression of ASF1B mRNA (PMID 17585979)
- PPARA affects the reaction [[Clofibrate co-treated with Acetaminophen] affects the expression of ASF1B mRNA] (PMID 17585979)
- [Clofibrate co-treated with Acetaminophen] affects the expression of ASGR2 mRNA (PMID 17585979)
- PANX1 gene mutant form inhibits the reaction [Acetaminophen results in decreased expression of ASGR2 mRNA] (PMID 29246445)
- PPARA affects the reaction [[Clofibrate co-treated with Acetaminophen] affects the expression of ASGR2 mRNA] (PMID 17585979)
- [Clofibrate co-treated with Acetaminophen] affects the expression of ASIC5 mRNA (PMID 17585979)
- PPARA affects the reaction [[Clofibrate co-treated with Acetaminophen] affects the expression of ASIC5 mRNA] (PMID 17585979)
- PANX1 gene mutant form inhibits the reaction [Acetaminophen results in decreased expression of ASL mRNA] (PMID 29246445)
- [Clofibrate co-treated with Acetaminophen] affects the expression of ASPRV1 mRNA (PMID 17585979)
- PPARA affects the reaction [[Clofibrate co-treated with Acetaminophen] affects the expression of ASPRV1 mRNA] (PMID 17585979)
- MAP3K5 protein affects the reaction [Acetaminophen results in increased expression of ASTN2 mRNA] (PMID 18700144)
- [Clofibrate co-treated with Acetaminophen] affects the expression of ATAD3A mRNA (PMID 17585979)
- PPARA affects the reaction [[Clofibrate co-treated with Acetaminophen] affects the expression of ATAD3A mRNA] (PMID 17585979)
- PANX1 gene mutant form inhibits the reaction [Acetaminophen results in increased expression of ATE1 mRNA] (PMID 29246445)
- [Clofibrate co-treated with Acetaminophen] affects the expression of ATF3 mRNA (PMID 17585979)
- PPARA affects the reaction [[Clofibrate co-treated with Acetaminophen] affects the expression of ATF3 mRNA] (PMID 17585979)
- [Clofibrate co-treated with Acetaminophen] affects the expression of ATF4 mRNA (PMID 17585979)
- PPARA affects the reaction [[Clofibrate co-treated with Acetaminophen] affects the expression of ATF4 mRNA] (PMID 17585979)
- [Clofibrate co-treated with Acetaminophen] affects the expression of ATF5 mRNA (PMID 17585979)
- PPARA affects the reaction [[Clofibrate co-treated with Acetaminophen] affects the expression of ATF5 mRNA] (PMID 17585979)
- Acetaminophen results in increased cleavage of and results in increased activity of ATF6 protein (PMID 19931551)
- Guanabenz inhibits the reaction [Acetaminophen results in increased cleavage of ATF6 protein] (PMID 31524377)
- [ATG5 gene mutant form results in increased activity of NFE2L2 protein] affects the reaction [Acetaminophen affects the abundance of Glutathione] (PMID 22491424)
- [ATG5 gene mutant form results in increased activity of NFE2L2 protein] which affects the susceptibility to Acetaminophen (PMID 22491424)
- ATG5 protein affects the reaction [Acetaminophen affects the abundance of Glutathione] (PMID 22491424)
- ATG5 protein affects the susceptibility to Acetaminophen (PMID 22491424)
- [Clofibrate co-treated with Acetaminophen] affects the expression of ATG7 mRNA (PMID 17585979)
- PPARA affects the reaction [[Clofibrate co-treated with Acetaminophen] affects the expression of ATG7 mRNA] (PMID 17585979)
- PANX1 gene mutant form promotes the reaction [Acetaminophen results in decreased expression of ATOSA mRNA] (PMID 29246445)
- PANX1 gene mutant form inhibits the reaction [Acetaminophen results in increased expression of ATP1A1 mRNA] (PMID 29246445)
- Membrane Transport Modulators inhibits the reaction [Acetaminophen results in decreased expression of ATP5F1A protein] (PMID 34401974)
- [Clofibrate co-treated with Acetaminophen] affects the expression of ATP5F1C mRNA (PMID 17585979)
- PPARA affects the reaction [[Clofibrate co-treated with Acetaminophen] affects the expression of ATP5F1C mRNA] (PMID 17585979)
- [Clofibrate co-treated with Acetaminophen] affects the expression of ATP5F1D mRNA (PMID 17585979)
- PPARA affects the reaction [[Clofibrate co-treated with Acetaminophen] affects the expression of ATP5F1D mRNA] (PMID 17585979)
- [Clofibrate co-treated with Acetaminophen] affects the expression of ATP6V0A2 mRNA (PMID 17585979)
- PPARA affects the reaction [[Clofibrate co-treated with Acetaminophen] affects the expression of ATP6V0A2 mRNA] (PMID 17585979)
- [Clofibrate co-treated with Acetaminophen] affects the expression of ATP6V0B mRNA (PMID 17585979)
- PPARA affects the reaction [[Clofibrate co-treated with Acetaminophen] affects the expression of ATP6V0B mRNA] (PMID 17585979)
- [Clofibrate co-treated with Acetaminophen] affects the expression of ATXN10 mRNA (PMID 17585979)
- PPARA affects the reaction [[Clofibrate co-treated with Acetaminophen] affects the expression of ATXN10 mRNA] (PMID 17585979)
- [Clofibrate co-treated with Acetaminophen] affects the expression of AURKAIP1 mRNA (PMID 17585979)
- PPARA affects the reaction [[Clofibrate co-treated with Acetaminophen] affects the expression of AURKAIP1 mRNA] (PMID 17585979)
- YAP1 gene mutant form promotes the reaction [Acetaminophen results in increased expression of AXIN2 mRNA] (PMID 34546377)
- [Clofibrate co-treated with Acetaminophen] affects the expression of B3GNT9 mRNA (PMID 17585979)
- PPARA affects the reaction [[Clofibrate co-treated with Acetaminophen] affects the expression of B3GNT9 mRNA] (PMID 17585979)
- PANX1 gene mutant form promotes the reaction [Acetaminophen results in decreased expression of BAAT mRNA] (PMID 29246445)
- [Clofibrate co-treated with Acetaminophen] affects the expression of BACH1 mRNA (PMID 17585979)
- PPARA affects the reaction [[Clofibrate co-treated with Acetaminophen] affects the expression of BACH1 mRNA] (PMID 17585979)
- [Clofibrate co-treated with Acetaminophen] affects the expression of BAG3 mRNA (PMID 17585979)
- PPARA affects the reaction [[Clofibrate co-treated with Acetaminophen] affects the expression of BAG3 mRNA] (PMID 17585979)
- dioscin inhibits the reaction [Acetaminophen results in increased expression of BAK1 protein] (PMID 22939915)
- [Clofibrate co-treated with Acetaminophen] affects the expression of BATF mRNA (PMID 17585979)
- PPARA affects the reaction [[Clofibrate co-treated with Acetaminophen] affects the expression of BATF mRNA] (PMID 17585979)
- amlexanox inhibits the reaction [Acetaminophen results in increased expression of BAX protein] (PMID 31697998)
- BAX protein affects the susceptibility to Acetaminophen (PMID 17906064)
- [celastrol co-treated with coomassie Brilliant Blue] inhibits the reaction [Acetaminophen results in increased expression of BAX protein] (PMID 28435131)
- celastrol inhibits the reaction [Acetaminophen results in increased expression of BAX protein] (PMID 28435131)
- CHAC2 protein promotes the reaction [naringin inhibits the reaction [Acetaminophen results in increased expression of BAX protein]] (PMID 35166444, 35179299)
- coomassie Brilliant Blue inhibits the reaction [Acetaminophen results in increased expression of BAX protein] (PMID 28435131)
- dioscin inhibits the reaction [Acetaminophen results in increased expression of BAX protein] (PMID 22939915)
- Fomepizole inhibits the reaction [Acetaminophen affects the localization of BAX protein] (PMID 29739258)
- Irbesartan inhibits the reaction [Acetaminophen results in increased expression of BAX protein] (PMID 31967706)
- naringin inhibits the reaction [Acetaminophen results in increased expression of BAX protein] (PMID 35166444, 35179299)
- necrostatin-1 inhibits the reaction [Acetaminophen affects the localization of BAX protein] (PMID 24440347)
- NFE2L2 protein promotes the reaction [naringin inhibits the reaction [Acetaminophen results in increased expression of BAX protein]] (PMID 35166444, 35179299)
- O(2)-vinyl-1-(pyrrolidin-1-yl)diazen-1-ium-1,2-diolate inhibits the reaction [Acetaminophen results in increased expression of BAX mRNA] (PMID 12540782)
- Plant Extracts inhibits the reaction [Acetaminophen results in increased expression of BAX protein] (PMID 20355050)
- pyrazolanthrone inhibits the reaction [Acetaminophen affects the localization of BAX protein] (PMID 20423716)
- [Clofibrate co-treated with Acetaminophen] affects the expression of BCAP29 mRNA (PMID 17585979)
- PPARA affects the reaction [[Clofibrate co-treated with Acetaminophen] affects the expression of BCAP29 mRNA] (PMID 17585979)
- Acetaminophen promotes the reaction [saikosaponin D results in increased expression of BCL2 mRNA] (PMID 25265579)
- allicin inhibits the reaction [Acetaminophen results in decreased expression of BCL2 protein] (PMID 32040233)
- amlexanox inhibits the reaction [Acetaminophen results in decreased expression of BCL2 protein] (PMID 31697998)
- CHAC2 protein promotes the reaction [naringin inhibits the reaction [Acetaminophen results in decreased expression of BCL2 protein]] (PMID 35166444, 35179299)
- dioscin inhibits the reaction [Acetaminophen results in decreased expression of BCL2 protein] (PMID 22939915)
- Irbesartan inhibits the reaction [Acetaminophen results in decreased expression of BCL2 protein] (PMID 31967706)
- KITL protein inhibits the reaction [Acetaminophen results in decreased expression of BCL2 protein] (PMID 18467506)
- naringin inhibits the reaction [Acetaminophen results in decreased expression of BCL2 protein] (PMID 35166444, 35179299)
- NFE2L2 protein promotes the reaction [naringin inhibits the reaction [Acetaminophen results in decreased expression of BCL2 protein]] (PMID 35166444, 35179299)
- O(2)-vinyl-1-(pyrrolidin-1-yl)diazen-1-ium-1,2-diolate inhibits the reaction [Acetaminophen results in increased expression of BCL2 mRNA] (PMID 12540782)
- P2RX1 protein affects the reaction [Acetaminophen results in increased expression of BCL2 protein] (PMID 37046119)
- schizandrol B promotes the reaction [Acetaminophen results in increased expression of BCL2 protein] (PMID 25319358)
- 4-aminobenzamide inhibits the reaction [Acetaminophen results in decreased expression of BCL2L1 protein] (PMID 11461765)
- Acetaminophen affects the expression of and affects the phosphorylation of BCL2L1 protein (PMID 10663392)
- KITL protein inhibits the reaction [Acetaminophen results in decreased expression of BCL2L1 protein] (PMID 18467506)
- lactacystin inhibits the reaction [Acetaminophen results in decreased expression of BCL2L1 protein] (PMID 15673306)
- NAD inhibits the reaction [Acetaminophen results in decreased expression of BCL2L1 protein] (PMID 11461765)
- P2RX1 protein affects the reaction [Acetaminophen results in increased expression of BCL2L1 protein] (PMID 37046119)
- [Clofibrate co-treated with Acetaminophen] affects the expression of BCL2L10 mRNA (PMID 17585979)
- PPARA affects the reaction [[Clofibrate co-treated with Acetaminophen] affects the expression of BCL2L10 mRNA] (PMID 17585979)
- [Clofibrate co-treated with Acetaminophen] affects the expression of BCL2L11 mRNA (PMID 17585979)
- PPARA affects the reaction [[Clofibrate co-treated with Acetaminophen] affects the expression of BCL2L11 mRNA] (PMID 17585979)
- MAP3K5 protein affects the reaction [Acetaminophen results in increased expression of BCL2L14 mRNA] (PMID 18700144)
- [saikosaponin D co-treated with Acetaminophen] results in decreased expression of BCL2L2 mRNA (PMID 25265579)
- IL33 protein affects the reaction [Acetaminophen results in increased expression of BECN1 protein] (PMID 33887374)
- PANX1 gene mutant form inhibits the reaction [Acetaminophen results in decreased expression of BHMT mRNA] (PMID 29246445)
- BHMT2 protein results in increased metabolism of and results in increased susceptibility to Acetaminophen (PMID 19923254)
- PANX1 gene mutant form inhibits the reaction [Acetaminophen results in decreased expression of BHMT-PS1 mRNA] (PMID 29246445)
- [Acetaminophen co-treated with dioscin] results in increased expression of BID protein (PMID 22939915)
- Plant Extracts inhibits the reaction [Acetaminophen results in increased expression of BID protein] (PMID 20355050)
- Acetaminophen inhibits the reaction [TNF protein results in increased expression of BIRC3 mRNA] (PMID 12774022)
- CAV1 affects the reaction [Acetaminophen results in increased expression of BIRC5 protein] (PMID 20100502)
- [Clofibrate co-treated with Acetaminophen] affects the expression of BMP8B mRNA (PMID 17585979)
- PPARA affects the reaction [[Clofibrate co-treated with Acetaminophen] affects the expression of BMP8B mRNA] (PMID 17585979)
- [Clofibrate co-treated with Acetaminophen] affects the expression of BPIFA2 mRNA (PMID 17585979)
- PPARA affects the reaction [[Clofibrate co-treated with Acetaminophen] affects the expression of BPIFA2 mRNA] (PMID 17585979)
- [Clofibrate co-treated with Acetaminophen] affects the expression of BRD2 mRNA (PMID 17585979)
- PPARA affects the reaction [[Clofibrate co-treated with Acetaminophen] affects the expression of BRD2 mRNA] (PMID 17585979)
- MAP3K5 protein affects the reaction [Acetaminophen results in increased expression of BTC mRNA] (PMID 18700144)
- [Clofibrate co-treated with Acetaminophen] affects the expression of BTF3 mRNA (PMID 17585979)
- PPARA affects the reaction [[Clofibrate co-treated with Acetaminophen] affects the expression of BTF3 mRNA] (PMID 17585979)
- [Clofibrate co-treated with Acetaminophen] affects the expression of BTG2 mRNA (PMID 17585979)
- PPARA affects the reaction [[Clofibrate co-treated with Acetaminophen] affects the expression of BTG2 mRNA] (PMID 17585979)
- PANX1 gene mutant form inhibits the reaction [Acetaminophen results in decreased expression of C1RA mRNA] (PMID 29246445)
- PANX1 gene mutant form inhibits the reaction [Acetaminophen results in decreased expression of C1RB mRNA] (PMID 29246445)
- PANX1 gene mutant form inhibits the reaction [Acetaminophen results in decreased expression of C1S1 mRNA] (PMID 29246445)
- PANX1 gene mutant form inhibits the reaction [Acetaminophen results in decreased expression of C1S2 mRNA] (PMID 29246445)
- [Clofibrate co-treated with Acetaminophen] affects the expression of C2 mRNA (PMID 17585979)
- PANX1 gene mutant form inhibits the reaction [Acetaminophen results in decreased expression of C2 mRNA] (PMID 29246445)
- PPARA affects the reaction [[Clofibrate co-treated with Acetaminophen] affects the expression of C2 mRNA] (PMID 17585979)
- [Clofibrate co-treated with Acetaminophen] affects the expression of C2CD3 mRNA (PMID 17585979)
- PPARA affects the reaction [[Clofibrate co-treated with Acetaminophen] affects the expression of C2CD3 mRNA] (PMID 17585979)
- C3 protein affects the susceptibility to Acetaminophen (PMID 22319198)
- cobra venom factor inhibits the reaction [Acetaminophen results in increased expression of C3 protein] (PMID 22319198)
- [CTH gene mutant form results in increased susceptibility to Acetaminophen] which results in increased expression of C3 protein (PMID 25499718)
- [Clofibrate co-treated with Acetaminophen] affects the expression of C4BP mRNA (PMID 17585979)
- PPARA affects the reaction [[Clofibrate co-treated with Acetaminophen] affects the expression of C4BP mRNA] (PMID 17585979)
- PANX1 gene mutant form inhibits the reaction [Acetaminophen results in decreased expression of C6 mRNA] (PMID 29246445)
- PANX1 gene mutant form inhibits the reaction [Acetaminophen results in decreased expression of C9 mRNA] (PMID 29246445)
- [Clofibrate co-treated with Acetaminophen] affects the expression of CACNG1 mRNA (PMID 17585979)
- PPARA affects the reaction [[Clofibrate co-treated with Acetaminophen] affects the expression of CACNG1 mRNA] (PMID 17585979)
- PANX1 gene mutant form inhibits the reaction [Acetaminophen results in increased expression of CAP1 mRNA] (PMID 29246445)
- acetylleucyl-leucyl-norleucinal inhibits the reaction [Acetaminophen results in increased expression of CAPN1 protein] (PMID 35713544)
- acetylleucyl-leucyl-norleucinal inhibits the reaction [Acetaminophen results in increased expression of CAPN2 protein] (PMID 35713544)
- [Clofibrate co-treated with Acetaminophen] affects the expression of CAPN2 mRNA (PMID 17585979)
- PANX1 gene mutant form inhibits the reaction [Acetaminophen results in increased expression of CAPN2 mRNA] (PMID 29246445)
- PPARA affects the reaction [[Clofibrate co-treated with Acetaminophen] affects the expression of CAPN2 mRNA] (PMID 17585979)
- CAPN8 gene polymorphism results in increased susceptibility to Acetaminophen (PMID 19416960)
- [Clofibrate co-treated with Acetaminophen] affects the expression of CAPZB mRNA (PMID 17585979)
- PPARA affects the reaction [[Clofibrate co-treated with Acetaminophen] affects the expression of CAPZB mRNA] (PMID 17585979)
- [CTH gene mutant form results in increased susceptibility to Acetaminophen] which results in decreased expression of CAR3 protein (PMID 25499718)
- PANX1 gene mutant form inhibits the reaction [Acetaminophen results in decreased expression of CAR3 mRNA] (PMID 29246445)
- [Clofibrate co-treated with Acetaminophen] affects the expression of CAR8 mRNA (PMID 17585979)
- PPARA affects the reaction [[Clofibrate co-treated with Acetaminophen] affects the expression of CAR8 mRNA] (PMID 17585979)
- MAP3K5 protein affects the reaction [Acetaminophen results in increased expression of CASKIN1 mRNA] (PMID 18700144)
- (4-(((2-(3-fluoro-4-(trifluoromethyl)phenyl)-4-methyl-1,3-thiazol-5-yl)methyl)sulfanyl)-2-methylphenoxy)acetic acid inhibits the reaction [Acetaminophen results in increased expression of and results in increased cleavage of CASP1 protein] (PMID 39617257)
- Acetaminophen results in increased expression of and results in increased cleavage of CASP1 protein (PMID 33021112, 39617257)
- [Acetylcysteine co-treated with (4-(((2-(3-fluoro-4-(trifluoromethyl)phenyl)-4-methyl-1,3-thiazol-5-yl)methyl)sulfanyl)-2-methylphenoxy)acetic acid] inhibits the reaction [Acetaminophen results in increased expression of and results in increased cleavage of CASP1 protein] (PMID 39617257)
- Acetylcysteine inhibits the reaction [Acetaminophen results in increased expression of and results in increased cleavage of CASP1 protein] (PMID 39617257)
- allicin inhibits the reaction [Acetaminophen results in increased expression of CASP1 protein] (PMID 32040233)
- necrostatin-1 inhibits the reaction [Acetaminophen results in increased expression of and results in increased cleavage of CASP1 protein] (PMID 33021112)
- O(2)-vinyl-1-(pyrrolidin-1-yl)diazen-1-ium-1,2-diolate inhibits the reaction [Acetaminophen results in increased expression of CASP1 mRNA] (PMID 12540782)
- Fomepizole inhibits the reaction [Acetaminophen results in increased cleavage of CASP12 protein] (PMID 38042273)
- O(2)-vinyl-1-(pyrrolidin-1-yl)diazen-1-ium-1,2-diolate inhibits the reaction [Acetaminophen results in increased expression of CASP12 mRNA] (PMID 12540782)
- [Acetaminophen co-treated with TNF protein] results in increased activity of CASP3 protein (PMID 12085349)
- Acetaminophen results in increased activity of and results in increased cleavage of CASP3 protein (PMID 30375433, 37046119)
- Acetaminophen results in increased cleavage of and results in increased activity of CASP3 protein (PMID 14747384)
- CASP3 protein modified form results in decreased susceptibility to Acetaminophen (PMID 22023962)
- DFFA affects the reaction [Acetaminophen results in increased cleavage of CASP3 protein] (PMID 14725611)
- Irbesartan inhibits the reaction [Acetaminophen results in increased expression of CASP3 protein] (PMID 31967706)
- manganese(III)-tetrakis(4-benzoic acid)porphyrin inhibits the reaction [Acetaminophen results in increased activity of CASP3 protein] (PMID 11343246)
- naringin inhibits the reaction [Acetaminophen results in increased cleavage of CASP3 protein] (PMID 35166444)
- naringin inhibits the reaction [Acetaminophen results in increased expression of CASP3 protein] (PMID 35166444)
- naringin inhibits the reaction [Acetaminophen results in increased expression of CASP3 protein modified form] (PMID 35179299)
- O(2)-vinyl-1-(pyrrolidin-1-yl)diazen-1-ium-1,2-diolate inhibits the reaction [Acetaminophen results in increased expression of CASP3 protein] (PMID 12540782)
- P2RX1 protein affects the reaction [Acetaminophen results in increased activity of and results in increased cleavage of CASP3 protein] (PMID 37046119)
- SESN2 protein inhibits the reaction [Acetaminophen results in increased cleavage of CASP3 protein] (PMID 28209544)
- SOD3 inhibits the reaction [Acetaminophen results in increased activity of CASP3 protein] (PMID 11529661)
- [Acetaminophen co-treated with TNF protein] results in increased activity of CASP8 protein (PMID 12085349)
- O(2)-vinyl-1-(pyrrolidin-1-yl)diazen-1-ium-1,2-diolate inhibits the reaction [Acetaminophen results in increased expression of CASP8 protein] (PMID 12540782)
- manganese(III)-tetrakis(4-benzoic acid)porphyrin inhibits the reaction [Acetaminophen results in increased activity of CASP9 protein] (PMID 11343246)
- acetylleucyl-leucyl-norleucinal inhibits the reaction [Acetaminophen results in increased cleavage of CAST protein] (PMID 35713544)
- CAST protein inhibits the reaction [Acetaminophen results in increased degradation of SPTAN1 protein] (PMID 16871587)
- CAST protein results in decreased susceptibility to Acetaminophen (PMID 16871587)
- Acetylcysteine inhibits the reaction [Acetaminophen results in decreased activity of CAT protein] (PMID 37458150)
- Acetylcysteine inhibits the reaction [Acetaminophen results in decreased expression of CAT protein] (PMID 30423402)
- Biflavonoids inhibits the reaction [Acetaminophen results in decreased activity of CAT protein] (PMID 27161652)
- Cajanus cajan extract inhibits the reaction [Acetaminophen results in decreased expression of CAT protein] (PMID 18047802)
- Carnosine inhibits the reaction [Acetaminophen results in decreased activity of CAT protein] (PMID 19799668)
- CAT protein affects the reaction [Acetaminophen results in increased expression of GCLC mRNA] (PMID 34390818)
- CAT protein affects the reaction [Acetaminophen results in increased expression of GCLC protein] (PMID 34390818)
- CAT protein affects the reaction [Acetaminophen results in increased expression of GPT protein] (PMID 34390818)
- CAT protein affects the susceptibility to Acetaminophen (PMID 34390818)
- [CAT protein affects the susceptibility to Acetaminophen] which affects the expression of GCLC protein (PMID 34390818)
- [CAT protein affects the susceptibility to Acetaminophen] which affects the expression of GPX1 mRNA (PMID 34390818)
- [CAT protein affects the susceptibility to Acetaminophen] which affects the expression of GPX2 mRNA (PMID 34390818)
- [CAT protein affects the susceptibility to Acetaminophen] which affects the expression of GPX3 mRNA (PMID 34390818)
- [CAT protein affects the susceptibility to Acetaminophen] which affects the expression of TGFB1 protein (PMID 34390818)
- [Clofibrate co-treated with Acetaminophen] affects the expression of CAT mRNA (PMID 17585979)
- coenzyme Q10 promotes the reaction [Acetaminophen results in increased expression of CAT mRNA] (PMID 33271250)
- [CTH gene mutant form results in increased susceptibility to Acetaminophen] which results in increased expression of CAT protein (PMID 25499718)
- Curcumin inhibits the reaction [Acetaminophen results in decreased expression of CAT protein] (PMID 30423402)
- Curcumin metabolite inhibits the reaction [Acetaminophen results in decreased expression of CAT protein] (PMID 30423402)
- Farnesol inhibits the reaction [Acetaminophen results in decreased activity of CAT protein] (PMID 37458150)
- lophirone B inhibits the reaction [Acetaminophen results in decreased activity of CAT protein] (PMID 29697884)
- lophirone C inhibits the reaction [Acetaminophen results in decreased activity of CAT protein] (PMID 29697884)
- Lycopene inhibits the reaction [Acetaminophen results in increased activity of CAT protein] (PMID 27989599)
- Plant Extracts inhibits the reaction [Acetaminophen results in decreased activity of CAT protein] (PMID 32677766)
- PPARA affects the reaction [[Clofibrate co-treated with Acetaminophen] affects the expression of CAT mRNA] (PMID 17585979)
- S-Adenosylmethionine inhibits the reaction [Acetaminophen results in decreased activity of CAT protein] (PMID 22683606)
- SIRT1 affects the reaction [Acetaminophen results in increased expression of CAT mRNA] (PMID 31077331)
- tetrahydrocurcumin inhibits the reaction [Acetaminophen results in decreased expression of CAT protein] (PMID 30423402)
- TGFB1 protein affects the reaction [CAT protein affects the reaction [Acetaminophen results in increased expression of GCLC protein]] (PMID 34390818)
- CAV1 affects the reaction [Acetaminophen results in increased expression of CCL2 mRNA] (PMID 20100502)
- CAV1 affects the reaction [Acetaminophen results in increased expression of PCNA protein] (PMID 20100502)
- CAV1 affects the reaction [Acetaminophen results in increased expression of PTGS2 protein] (PMID 20100502)
- CAV1 results in increased susceptibility to Acetaminophen (PMID 20100502)
- CBS gene mutant form results in increased susceptibility to Acetaminophen (PMID 25499718)
- [CBS gene mutant form results in increased susceptibility to Acetaminophen] which results in increased expression of GPT protein (PMID 25499718)
- MAP3K5 protein affects the reaction [Acetaminophen results in increased expression of CCDC81 mRNA] (PMID 18700144)
- (4-(((2-(3-fluoro-4-(trifluoromethyl)phenyl)-4-methyl-1,3-thiazol-5-yl)methyl)sulfanyl)-2-methylphenoxy)acetic acid inhibits the reaction [Acetaminophen results in increased expression of CCL2 mRNA] (PMID 39617257)
- [Acetaminophen co-treated with Ozone] results in increased expression of CCL2 mRNA (PMID 20123758)
- amlexanox inhibits the reaction [Acetaminophen results in increased expression of CCL2 mRNA] (PMID 31697998)
- Carnosine inhibits the reaction [Acetaminophen results in increased expression of CCL2 mRNA] (PMID 19799668)
- Carnosine inhibits the reaction [Acetaminophen results in increased expression of CCL2 protein] (PMID 19799668)
- Chlorogenic Acid inhibits the reaction [Acetaminophen results in increased expression of CCL2 mRNA] (PMID 26079055)
- Chlorogenic Acid inhibits the reaction [Acetaminophen results in increased secretion of CCL2 protein] (PMID 26079055)
- fasudil inhibits the reaction [Acetaminophen results in increased expression of CCL2 protein] (PMID 34078832)
- IFNG protein promotes the reaction [Acetaminophen results in increased expression of CCL2 mRNA] (PMID 12153990)
- KLRB1C protein promotes the reaction [Acetaminophen results in increased expression of CCL2 mRNA] (PMID 15578514)
